Equation: heme b + 3 AH2 + 3 O2 + 2 H(+) = biliverdin IXbeta + CO + Fe(2+) + 3 A + 3 H2O
Left side:
- heme b [ferroheme b(2−)]: CHEBI:60344; formula C34H30FeN4O4, charge -2; SMILES C=CC1=C(C)C2=Cc3c(C=C)c(C)c4n3[Fe-2]35n6c(c(C)c(CCC(=O)[O-])c6=CC6=[N+]3C(=C4)C(C)=C6CCC(=O)[O-])=CC1=[N+]25
- 3 x AH2 [hydrogen donor]: CHEBI:17499; formula H2R, charge 0; SMILES [H]*[H]
- 3 x O2 [dioxygen]: CHEBI:15379; formula O2, charge 0; SMILES O=O
- 2 x H(+) [hydron]: CHEBI:15378; formula H, charge 1; SMILES [H+]
Right side:
- biliverdin IXbeta [biliverdin β(2−)]: CHEBI:136509; formula C33H32N4O6, charge -2; SMILES C=CC1=C(C)/C(=C/c2[nH]c(/C=C3\N=C(/C=C4\NC(=O)C(C)=C4CCC(=O)[O-])C(CCC(=O)[O-])=C3C)c(C)c2C=C)NC1=O
- CO [carbon monoxide]: CHEBI:17245; formula CO, charge 0; SMILES [C-]#[O+]
- Fe(2+) [iron(2+)]: CHEBI:29033; formula Fe, charge 2; SMILES [Fe+2]
- 3 x A [hydrogen acceptor]: CHEBI:13193; formula R, charge 0; SMILES *
- 3 x H2O [water]: CHEBI:15377; formula H2O, charge 0; SMILES O
Reaction SMILES (left to right): C=CC1=C(C)/C2=C/C3=C(C=C)C(C)=C4/C=C5/C(C)=C(CCC(=O)[O-])C6=[N+]5[Fe-2]5(N43)N3C(=C6)C(CCC(=O)[O-])=C(C)/C3=C/C1=[N+]25.[H]*[H].[H]*[H].[H]*[H].O=O.O=O.O=O.[H+].[H+]>>C=CC1=C(/C=C2\NC(=O)C(C=C)=C2C)NC(/C=C2\N=C(/C=C3\NC(=O)C(C)=C3CCC(=O)[O-])C(CCC(=O)[O-])=C2C)=C1C.[C-]#[O+].[Fe+2].*.*.*.[H]O[H].[H]O[H].[H]O[H]
Status: approved, chemically balanced.

Enzymes curated in Swiss-Prot (2 proteins, 2 organisms):
- Pseudomonas aeruginosa (strain ATCC 15692 / DSM 22644 / CIP 104116 / JCM 14847 / LMG 12228 / 1C / PRS 101 / PAO1): pigA (G3XCZ8; experimental; PMID:11591684, PMID:12475329)
- Vibrio cholerae serotype O1 (strain ATCC 39315 / El Tor Inaba N16961): hutZ (Q9KL41; experimental; PMID:28607990)

Literature: PMID:11591684, PMID:12475329, PMID:15122889

Enzyme classification: EC 1.14.99.58, heme oxygenase (biliverdin-IX-beta and delta-forming)
Cross-references: MetaCyc RXN-18338; KEGG R11817
Rhea entry RHEA:52228.
